CUL2 (cullin 2)
Signalling relations curated in SPIKE. Organism: Homo sapiens.

Member of: CUL2-elongin-B:C-RBX1 (complex); Cullins (family); VHL-ELONGIN-B-C (complex); COMMD1 ubiquitin ligase (complex)
Upstream: UBE2M activates (+) CUL2 by neddylation [Chew 2007, PMID 17439941]
Upstream: NEDD8 activates (+) CUL2 by neddylation [Petroski 2005, PMID 15688063] [Tateishi 2001, PMID 11696557]
Interacts with: SH3GLB1 (IP) [PMID 20562859]; ZER1 (IP) [PMID 17304241]; RBX1 [PMID 17183367]; CAB39 (Y2H) [PMID 17145710, 17353931]; RNF7 (IP) [PMID 16189514]; CAND1 (Y2H) [PMID 17145710]; STOM (Y2H) [PMID 17145710, 17353931]; CSH1 (Y2H) [PMID 17145710]; MCC (Y2H) [PMID 17145710]; MAGEA6 (Y2H) [PMID 17145710]; DLG3 (Y2H) [PMID 17145710, 17353931]; MRM3 (Y2H) [PMID 17145710, 17353931]; TIMM13 (Y2H) [PMID 17145710, 17353931]; KLHDC10 (IP) [PMID 20562859]; VHL (Y2H) [PMID 17145710, 17353931, 18323857]; KCTD5 (Y2H) [PMID 17145710, 17353931]; PTP4A3 (Y2H) [PMID 17145710]; PFKFB3 (Y2H) [PMID 17145710, 17353931]; ELOC [PMID 17183367]; TFE3 (Y2H) [PMID 17145710, 17353931]; P4HB (Y2H) [PMID 17145710, 17353931]; ZYG11B (IP) [PMID 17304241]; COMMD1 [PMID 17183367]